Curated chemical-gene interactions, Comparative Toxicogenomics Database
Organism: organism not stated

Interactions in context:
- CYP2B1 results in increased chemical synthesis of the compound (PMID 10026857, 10415877, 10415878)

Compound: phosphoramide mustard (MeSH C030090)
